Target: GIGYF2
Organism: Homo sapiens
Identifier: Q6Y7W6
Protein name: GRB10-interacting GYF protein 2

Regulation collected from pathway and interaction resources:
CDK1 (Cyclin-dependent kinase 1) acts on GIGYF2 [HPRD, NetworKIN, PhosphoSite, iPTMnet, phosphoELM; PMID 17570479]
CNOT9 (CCR4-NOT transcription complex subunit 9) activates GIGYF2 [SIGNOR; PMID 20878056]
MAPK1 (Mitogen-activated protein kinase 1) acts on GIGYF2 [SIGNOR, iPTMnet; PMID 22028470]
Signalling regulators without a cited paper, each acts on GIGYF2: CDK2 [HPRD, PhosphoSite, iPTMnet, phosphoELM]
AR (Androgen receptor) regulates transcription of GIGYF2 [HTRIdb; PMID 20610535]
FOXP3 (Forkhead box protein P3) regulates transcription of GIGYF2 [HTRIdb; PMID 20554955]
Phosphorylation at Ser30 by MAPK1 [SIGNOR; PMID 22028470]; CDK1 [HPRD, PhosphoSite, phosphoELM]; CDK2 [HPRD, PhosphoSite, phosphoELM]
Phosphorylation at Ser593 by CDK2 [PhosphoSite]
Phosphorylation at Ser614 by CDK2 [HPRD, PhosphoSite, phosphoELM]
Binding partners, no direction known: AKNA [DOMINO, SPIKE; PMID 16120600]; APC [SPIKE; PMID 20936779]; CD2 [DOMINO, SPIKE; PMID 16120600]; EIF4E2 [BioGRID, HINT, IntAct, Lit-BM-17; PMID 35878012, 22751931, 28698298, 33961781, 33053355]; RBM12 [DOMINO, HPRD, SPIKE; PMID 16120600]; SNRPA [DOMINO, SPIKE; PMID 16120600]; SNRPB [DOMINO, HPRD, SPIKE; PMID 16120600]; SNRPC [DOMINO, HINT, SPIKE; PMID 16120600, 33961781]; SNRPN [DOMINO, SPIKE; PMID 16120600]; WBP11 [DOMINO, HPRD, SPIKE; PMID 16120600]; YWHAZ [HINT, SPIKE; PMID 15161933, 35271311]

Intercellular roles and location: intracellular